One lipid class (a kind of Globoside), from SwissLipids.
SMILES: [C@@H]1([C@H](O[C@@H](O[C@@H]2[C@H]([C@@H](O[C@H]3[C@H](O[C@@H](O[C@@H]4[C@H](O[C@@H](OC[C@@H]([C@@H](*)O)NC(=O)*)[C@@H]([C@H]4O)O)CO)[C@@H]([C@H]3O)O)CO)O[C@@H]([C@@H]2O[C@@H]5O[C@@H]([C@H](O)[C@@H]([C@H]5NC(C)=O)O[C@H]6[C@@H]([C@H]([C@@H](O)[C@H](O6)CO)O)O[C@H]7[C@H]([C@@H]([C@@H]([C@@H](O7)C)O)O)O)CO)CO)O)[C@@H]([C@H]1O[C@@H]8[C@@H]([C@H]([C@@H](O)[C@H](O8)CO)O)NC(C)=O)NC(C)=O)CO)O

Name of this entry: Globoside Fuc-Branched Forssman.